Loperamide
Sus scrofa, Comparative Toxicogenomics Database, MeSH D008139

Effects on cell and tissue processes:
- Loperamide results in decreased chlorinated hydrocarbon catabolic process, in Microsomes, Liver (PMID 28647665)
- [Loperamide results in decreased chlorinated hydrocarbon catabolic process] which results in decreased hydrolysis of Fluorescent Dyes, in Microsomes, Liver (PMID 28647665)
